MNXR168117: reaction in the MetaNetX namespace

Reaction: a 1,2-diacyl-sn-glycero-3-phosphoethanolamine + an N-acylsphinganine = a 1,2-diacyl-sn-glycerol + an N-acylsphinganine-1-phosphoethanolamine
Not balanced or not checked.
Compounds:
- a 1,2-diacyl-sn-glycero-3-phosphoethanolamine (MNXM1108118; chebi:64612), C7H12NO8P*2, charge 0, SMILES [*]C(=O)OC[C@H](COP(=O)([O-])OCC[NH3+])OC([*])=O
- an N-acylsphinganine (MNXM1364529; chebi:31488), C19H38NO3*, charge 0, SMILES [*]C(=O)N[C@@H](CO)[C@H](O)CCCCCCCCCCCCCCC
- a 1,2-diacyl-sn-glycerol (MNXM1108364; chebi:17815), C5H6O5*2, charge 0, SMILES [*]C(=O)OC[C@H](CO)OC([*])=O
- an N-acylsphinganine-1-phosphoethanolamine (MNXM147192; chebi:78655), C21H44N2O6P*, charge 0, SMILES [*]C(=O)N[C@@H](COP(=O)([O-])OCC[NH3+])[C@H](O)CCCCCCCCCCCCCCC

The same reaction in each source database:
- Rhea 42136: an N-acylsphinganine + a 1,2-diacyl-sn-glycero-3-phosphoethanolamine = an N-acylsphinganine-1-phosphoethanolamine + a 1,2-diacyl-sn-glycerol
